Pathway: ubiquinone biosynthesis
Organism: Paracoccidioides brasiliensis (strain Pb18)

Class: Cofactor biosynthesis

Member: Ubiquinone biosynthesis protein COQ4, mitochondrial, gene COQ4, UniProt C1GFQ2, EC 4.1.1.130
  a 4-hydroxy-3-methoxy-5-(all-trans-polyprenyl)benzoate + H(+) = a 2-methoxy-6-(all-trans-polyprenyl)phenol + CO2 [RHEA:81179]
  Cofactors: Zn(2+)
  Location: Mitochondrion inner membrane; Peripheral membrane protein; Matrix side
  Function: Lyase that catalyzes the C1-decarboxylation of 4-hydroxy-3-methoxy-5-(all-trans-polyprenyl)benzoic acid into 2-methoxy-6-(all-trans-polyprenyl)phenol during ubiquinone biosynthesis.
  Evidence for the pathway: by sequence model
